EC 3.5.4.34: tRNA(Ala)(adenine(37)) deaminase

Reaction catalysed:
- adenosine(37) in tRNA(Ala) + H2O + H(+) = inosine(37) in tRNA(Ala) + NH4(+)
Comments:
- The enzyme deaminates adenosine(37) to inosine in eukaryotic tRNA(Ala).
Class: Hydrolases (EC 3.-.-.-) > Acting on carbon-nitrogen bonds, other than peptide bonds (EC 3.5.-.-) > In cyclic amidines (EC 3.5.4.-)
Rhea reactions: adenosine(37) in tRNA(Ala) + H2O + H(+) = inosine(37) in tRNA(Ala) + NH4(+) (RHEA:50968)
Cofactors recorded on its proteins: 1D-myo-inositol hexakisphosphate (10), Zn(2+) (3)

Swiss-Prot proteins (10 in 10 organisms):
- Arabidopsis thaliana (Mouse-ear cress): TAD1 (F4HU58)
- Dictyostelium discoideum (Social amoeba): adat1 (Q54XP3)
- Drosophila melanogaster (Fruit fly): Adat1 (Q9V3R6)
- Gallus gallus (Chicken): ADAT1 (Q5ZI16)
- Homo sapiens (Human): ADAT1 (Q9BUB4)
- Macaca fascicularis (Crab-eating macaque) (Cynomolgus monkey): ADAT1 (Q4R7N3)
- Mus musculus (Mouse): Adat1 (Q9JHI2)
- Saccharomyces cerevisiae (strain ATCC 204508 / S288c) (Baker's yeast): TAD1 (P53065)
- Schizosaccharomyces pombe (strain 972 / ATCC 24843) (Fission yeast): SPBC16A3.06 (O42912)
- Xenopus tropicalis (Western clawed frog) (Silurana tropicalis): adat1 (Q28FE8)
